Reaction: PMF (MNXM01) [side 1] + 5-aminolevulinate (MNXM405) [side 1] = PMF (MNXM01) [side 2] + 5-aminolevulinate (MNXM405) [side 2]
Mass and charge balanced. Transport between compartments.
Compounds:
- PMF (MNXM01; mnx:PMF), H, charge 1, SMILES [H+]
- 5-aminolevulinate (MNXM405; chebi:356416), C5H9NO3, charge 0, SMILES [NH3+]CC(=O)CCC(=O)[O-]

The same reaction in each source database:
- BiGG: 5-Amino-4-oxopentanoate [cytosol] + H+ [cytosol] = H+ [extracellular] + 5-Amino-4-oxopentanoate [extracellular]
- ModelSEED: H+ [outside] + 5-Aminolevulinate [outside] = H+ [inside] + 5-Aminolevulinate [inside]
- VMH: h [extracellular] + 5-Amino-4-oxopentanoate [extracellular] => h [cytosol] + 5-Amino-4-oxopentanoate [cytosol]

Names: 5 Aminolevulinate transport in via proton symport; GABA-specific permease; 5-Amino-4-oxopentanoate transport in via proton symport; 5-Aminolevulinate transport in via proton symport; UGA4_2

Source identifiers: BiGG 5AOPt2, ModelSEED rxn09702, VMH 5AOPt2
MetaNetX MNXR95061
